# Acrylfentanyl
KEGG compound C22755
Also called: Acryloylfentanyl; N-(1-Phenethylpiperidin-4-yl)-N-phenylacrylamide

Properties
- Formula: C22H26N2O
- Exact mass: 334.2045
- Mol weight: 334.45

Classification
- Narcotics and psychotropics in Japan [br08308.html] > Narcotics by Cabinet Order Article 1 (163 substances)

Cross-references
- CAS: 82003-75-6
- PubChem: 497620110
